MutS-alpha-histone H4 complex
Mus musculus, CORUM

MSH2 associates with transcribed S regions in primary murine B cells activated for switch recombination. Electron microscopic imaging reveals that MutSalpha binds in vitro to DNA structures formed within transcribed S regions and mediates their synapsis.

Functions: mitotic recombination; B cell differentiation
Cell line: B-cell
Purification: chromatin immunoprecipitation assays
Reference: PMID 15753043

Subunits (3):
- H4c1 (H4 clustered histone 1): Histone H4
- Msh2 (mutS homolog 2): DNA mismatch repair protein Msh2
- Msh6 (mutS homolog 6): DNA mismatch repair protein Msh6
